Reaction: 1,2-Diacyl-sn-glycerol(16:1(9Z)/20:4(5Z,8Z,11Z,14Z)) + Phosphatidylcholine(20:5(5Z,8Z,11Z,14Z,17Z)/16:1(9Z)) = 1-20:5(5Z,8Z,11Z,14Z,17Z)-2-lysophosphatidylcholine + Triacylglycerol (16:1(9Z)/20:4(5Z,8Z,11Z,14Z)/16:1(9Z))
Not balanced or not checked.
Compounds:
- 1,2-Diacyl-sn-glycerol(16:1(9Z)/20:4(5Z,8Z,11Z,14Z)) (MNXM1091528; biggM:12dgr1619Z204n6)
- Phosphatidylcholine(20:5(5Z,8Z,11Z,14Z,17Z)/16:1(9Z)) (MNXM1093795; biggM:pc205n31619Z)
- 1-20:5(5Z,8Z,11Z,14Z,17Z)-2-lysophosphatidylcholine (MNXM1091654; biggM:1agpc205)
- Triacylglycerol (16:1(9Z)/20:4(5Z,8Z,11Z,14Z)/16:1(9Z)) (MNXM1094200; biggM:tag1619Z204n61619Z)

The same reaction in each source database:
- BiGG: 1-20:5(5Z,8Z,11Z,14Z,17Z)-2-lysophosphatidylcholine + Triacylglycerol (16:1(9Z)/20:4(5Z,8Z,11Z,14Z)/16:1(9Z)) = Phosphatidylcholine(20:5(5Z,8Z,11Z,14Z,17Z)/16:1(9Z)) + 1,2-Diacyl-sn-glycerol(16:1(9Z)/20:4(5Z,8Z,11Z,14Z))

Names: Phospholipid: diacylglycerol acyltransferase (16:1(9Z)/20:4(5Z,8Z,11Z,14Z)/16:1(9Z))

Source identifiers: BiGG PLDAGAT_HDE_ARA_HDE_PC_6_c
MetaNetX MNXR161201
